hsa-miR-589-3p
Homo sapiens, DIANA-TarBase

Experimentally supported targets (116):
LRRC47, CNOT1, PGAP1, FAM199X, NPHP3, RAB21, BIRC3, IPO5, OLA1, PTPN9, TRIM66, AZIN1, LEO1, RCAN1, LMBRD2, NHLRC3, MTX3, CCNH, DDX42, HNRNPU, SPPL2A, RAD17, CMAS, SESN3, CHD2,
SFMBT1, RALGPS2, OXA1L, ZNF134, ECT2, OGT, EFCAB14, SOD2, EIF4EBP2, YKT6, IDS, DCTN4, EPB41L4B, CBX6, AHNAK, USP12, DTNA, SRPRA, PTPMT1, KDM6A, MRPL37, ATP6V1C1, TRIB1, MGAT4A, ATRN,
SAMD8, IRF6, MSH6, GCLM, GNG4, CHTF8, VMP1, NCR3LG1, FN1, GXYLT1, DGKB, IRS2, USP30, RMND5A, RAB3IP, RPL3, ZZEF1, XPR1, PANK1, ZBTB18, KCNQ5, DGKE, MORC4, CCNJ, IER3,
GCC2, CDKN1A, RAB5B, RERE, ZDHHC2, CTDSPL, ORMDL1, LTV1, PARP9, HNRNPK, RAB14, TBL1XR1, ANKRD46, BACH1, ADI1, DDI2, ZCCHC3, FAM204A, ELF1, KIAA1586, GJC1, GPRASP1, MOB1A, SH3BGRL2, RAB11FIP1,
CDC37L1, POLE4, VPS29, ARHGEF18, NCOA3, RBM25, GP2, MDM2, SSR4, ENSA, AK6, SLAIN1, ABHD6, CSDE1, TRIM45, PAFAH1B2
